Reaction: L-sorbosone 1,4-lactone (MNXM12065) + Acceptor (MNXM8975) = a reduced two electron carrier (MNXM36) + L-ascorbate (MNXM727871)
Not balanced or not checked.

The same reaction in each source database:
- MetaCyc: L-sorbosone 1,4-lactone + an oxidized electron carrier => L-ascorbate + a reduced two electron carrier + H+
- ModelSEED: Acceptor + L-sorbosone 1,4-lactone = L-Ascorbate + H+ + Donor-H2

Names: RXN-8781.c; RXN-8781.p

Source identifiers: MetaCyc RXN-8781, ModelSEED rxn25143, ModelSEED rxn25144
MetaNetX MNXR140857
